diisononyl 1,2-cyclohexanedicarboxylic acid
Rattus norvegicus, Comparative Toxicogenomics Database, MeSH C558012

Diisononyl 1,2-cyclohexanedicarboxylic acid affects the expression of mRNA:
- A2m, Aacs, Aagab, Aamdc, Aar2, Aarsd1, Abcb10, Abcb4, Abcg4, Abhd12b, Ablim3, Acat2, Acbd6, Acer2, Acp4, Acss1, Actb, Actg1, Actmap, Actr6, Acvrl1, Adam12, Adam32, Adcy9, Add2, Adgrf4, Adgrg5, Adsl, Afg3l1, Agbl4, Ahi1, Ahnak2, Aida, Aif1l, Akap1, Akr1c12, Akr1c19, Akt3, Alas2, Aldh18a1, Aldh1b1, Alkbh2, Alox5ap, Alyref, Amacr, Amt, Ank1, Ankrd29, Ankrd44, Ano6, Ap1b1, Apba2, Apln, Apol2, Aqp1, Arap1, Arap2, Arhgap17, Arhgap40, Arhgap6, Arhgef37, Arl4a, Armc2, Arr3, Arrb1, Arrdc2, Arsg, Arsj, Asah2, Asb17, Asb3, Ascc1, Ascl1, Asmtl, Asns, Aspn, Ass1, Atf5, Atg3, Atg4d, Atp11c, Atp1b2, Atp2b4, Atp7b, Atr, Avpi1, Avpr1b, B3galnt2, B3galt5, B3gnt6, Bak1, Bcl2, Bcl2l1-ps1, Bcl3, Bcl6b, Bcl7c, Bcor, Bfar, Bin1, Bmp2k, Bmper, Bmpr1a, Bmx, Bnip3l, Borcs6, Borcs8, Bpgm, Bpifa2, BSPH2, Btbd16, Btg2, Btnl10, C19h1orf198, C3ar1, C4b, Caap1, Cacna1a, Cacna2d2, Cacng1, Cad, Cage1, Calm1, Calml4, Calu, Cap2, Capns2, Ca1, Ca2, Ca9, Card11, Casp6, Cav3, Dnaaf19, Cfap263, Ccdc116, Ccdc126, Ccdc127, Ccdc167, Ccdc170, Ccdc62, Ccdc63, Ccdc69, Ccdc77, Ccdc90b-ps1, Ccdc92, Cfap184, Ccl3, Ccl7, Ccny, Ccp110 (PMID 31605871)
- Ccr2, Ccr5, Ccr9, Cct3, Cd226, Cd36, Cd46, Cd47, Cdc14a, Cdc25b, Cdca8, Cdh13, Cdh16, Cdh6, Cdipt, Cdk2ap2, Cdkl1, Cdkl4, Cdkn1a, Cds2, Ceacam11, Cenpo, Cep70, Cep76, Cep85l, Ces2a, Ces2c, Ces2i, Ces5a, Cfap144, Cfap74, Chd6, Chmp1a, Chn1, Chrna6, Churc1, Cklf, Clca4, Clcnka, Clec18a, Clic5, Cmklr1, Cmpk2, Cmtm2a, Cnbd2, Cnih2, Cnnm1, Cnot4, Cnot7, Cntnap4, Cntrl, Col3a1, Col4a2, Col4a5, Col6a1, Col6a3, Commd4, Comp, Copg2, Coq3, Coq5, Coq7, Cox14, Cpm, Cpox, Cpt1a, Cracd, Crat, Crebl2, Creg1, Creg2, Creld2, Crybb2, Csrp1, Ctif, Cts8l1, Ctse, Ctsf, Ctsg, Ctsql2, Ctss, Cyp2b21, Cyp2g1, Cyp2w1, Cyp3a23-3a1, Cyp4a8, Cyp51, Dand5, Dapp1, Dazap2, Dbi, Dcaf12, Dclk2, Dclre1b, Dcp1a, Dcps, Ddt, Ints6l, Ddx46, Defb25, Dennd4a, Dgkd, Dhrs11, Dhrs7b, Dhrsx, Dhx8, Diras1, Dis3l, Dkk3, Dlx3, Dmbt1, Dnah7, Dnajb11, Dnajb3, Dnal1, Dnm1l, Dnttip2, Donson, Dsc3, Dsg1, Dstyk, Dtymk, Dusp12, Dynll2, Dyrk3, Dzip1l, E2f4, E2f6, Ebp, Clxn, Efhd2, Eid1, Eif1ax, Eif2ak1, Eif2ak2, Eif2b3, Eif3m, Elavl1, Ell2, Enc1, Endod1, Enox2, Ep400, Epb42, Epor, Eps8, Eps8l2, Eps8l3, Ercc6l2, Erh (PMID 31605871)
- Erlin2, Ermap, Esco2, Esf1, Esrrg, Ets2, Eva1c, Evi5l, Exoc3l1, F11r, F5, Fabp5, Faim, Ramac, Vcf1, Fam117a, Siral2, Pabir2, Niban2, Cimip2a, Fam171a1, Fam174b, Fam181a, Fam187a, Mims1, Atosb, Fam53b, Fam89b, Fastkd3, Fbxl18l1, Fbxo22, Fbxo34, Fbxo9, Fbxw4, Fcgbp, Fcho1, Fcrla, Fdft1, Fech, Fgf17, Fgl1, Fhdc1, Fhit, Fhl5, Fibcd1, Fign, Fkbp2, Fkbp4, Folr2, Foxo3, Foxr1, Frat2, Frem1, Fzd3, Fzr1, G6pd, Gabra5, Galp, Garem1, Garin5a, Gata1, Gata5, Gcgr, Gclc, Gcm2, Gcnt1, Gcsam, Gdap1, Gdpd1, Gfi1b, Gh1, Gimap1, Gimap6, Gja10, Gja4, Gja5, Glb1l3, Glg1, Glul, Gmeb1, Gnaz, Gnrh1, Golt1b, Gpalpp1, Gpcpd1, Gpd2, Gpkow, Gpr155, Gpr165, Gpr52, Gpsm1, Gramd4, Gria1, Grk1, Guca1b, Gypc, H2bc27, H4c1, Hacd3, Hacd4, Hal, Haus7, Havcr2, Hba-a1, Hbb-b1, Hdac8, Heatr5a, Hectd2, Helb, Hgh1, Hgs, Hhipl1, Hic1, Hipk1, Hk1, Hlcs, Hmbs, Hmg20a, Hmgb4l6, Hmgb4l9, Hmgcr, Hmgcs1, Hmgn2, Jpt1, Hnrnpm, Hoxa13, Hoxd10, Hras, Hsd17b7, Hsd17b8, Hsp90aa1, Hspbp1, Htr2b, Hydin, Hypk, Iba57, Id2, Ide, Ido1, Ifit1, Ifitm3-ps2, Ifnl3, Igfbp3, Igkvl6, Ikzf1, Il17rd, Il18, Il1rapl2, Il2rb, Il7 (PMID 31605871)
- Il7r, Imp3, Ipp, Ippk, Iqce, Iqcf2, Iqcf3, Irf8, Isoc2b, Itprip, Izumo3, Jam2, Kank4, Kansl1, Kcnd1, Kcnj3, Kcnj8, Kcnmb4, Kcnn4, Kcnq5, Kcns2, Kel, Khnyn, Kiaa0825, Kiaa1549, Kif26b, Kir3dl1, Kl, Klc4, Klf1, Klhl14, Klhl20, Klhl25, Klk15, Klk7, Klra1, Klrc3, Klrk1, Kmt5al2, Kmt5al3, Knl1, Krr1, Krt8, Krtap10-10l1, Krtap11-1, Krtap14, Ky, Lbp, Lce1b, Lclat1, Ldc1, Ldhal1, Lgr5, Lhx9, LILRA3, Lilrb4, Limk2, Lrch4, Lrig1, Lrrc14b, Lrrc52, Lrrfip1, Lrsam1, Lsm6, Ltbr, Ly6c, Lyplal1, Lyzl6, Macrod2, Mafk, Mamstr, Map10, Map2k3, Map3k21, Mbtd1, Mcf2l, Mcpt10, Mcts2, Mdn1, Memo1, Metrn, Mier3, Miga1, Mindy1, Mindy2, Mir147, Mir349, Mis18bp1, Mknk1, Mkrn1, Mlkl, Mmd2, Mmp14, Mok, Mov10l1, Mppe1, Mptx1, Mrm2, Mrpl15, Mrpl28, Mrps25, Msantd3, Mtnr1a, Muc13, Mxd1, Mybl2, Myh3, Myl6l2, Mylk2, Myo1e, Myo5c, Myorg, Myzap, Mzt1, Eef1akmt1, Napepld, Narf, Natd1, Naxd, Nbas, Ncapd3, Ncaph2, Ncoa4, Ndufa6, Ndufb3, Ndufb4l1, Necap2, Nfe2, Nhlrc4, Nipa2, Nkx6-1, Nlrc4, Nlrp5, Nme5, Nmnat3, Nol4l, Nop2, Nrp1, Nrp2, Ntpcr, Nubpl, Nup35, Nupr1, Ogfod1, Olfm3, Olr943, Olr947, Opn3, Or10ab5, Or10d1b (PMID 31605871)
- Or10g9, Or10j3, Or11g27, Or11m3, Or12e7, Or13a18c, Or13p9, Or14c39b, Or14j5, Or14n1, Or1f21, Or1x2c, Or1x2d, Or2ak6, Or2g7, Or2t35, Or2w1, Or4g16, Or4k44, Or4k48, Or52e5, Or5aq7b, Or5d47, Or6c1, Or6c202, Or6c69d, Or6s1, Or7d11c, Or8b1b, Or8b51, Or8b56g, Orai2, Orc1, Osbpl9, Oscar, Ovch2, P2rx1, Pabpc4, Pacsin2, Paqr9, Pard6g, Parvb, Pate7, Paxbp1, Paxip1, Pcmt1, Pde12, Pde1a, Pdk3, Pdlim3, Pdxp, Pelo, Pfkm, Pgr15l, Phaf1, Phf7, Phrf1, Picalm, Pick1, Pierce1, Pigl, Pigp, Pigq, Pigx, Pira2, Pja1, Pkhd1l1, Plekhb2, Plekhh2, Pltp, Plxna4, Plxnb2, Pmm1, Pno1, Poc5, Pola1, Polq, Polr1b, Polr1e, Pop4, Ppm1k, Ppm1l, Ppm1n, Ppp1r1b, Ppp1r36, Ppp1r3d, Pradc1, Prdx2, Prkab2, Prkar1b, Prkar2b, Prkcq, Prl3b1, Prnp, Prps1, Prr32, Prr4, Prss22, Prss56, Prss59, Ptpa, Pym1, Rab11fip1, Rab3il1, Rabif, Rad51ap1, Rarg, Rasgef1b, Rassf8, Rb1, Rbm25, Rbm38, Rbmx, Rcbtb1, Rcor1, Rdh7, Rep15, Rerg, Rest, Rgs12, Rgs21, Rhag, Rhd, Rhob, Rhof, Rhoq, Riok1, Carmil2, Rmdn2, Rnaseh2b, Rnf123, Rnf26, Rngtt, Ror1, Rpl27l4, Rps12l4, Rpusd2, Rsad2, Rsrc1, Rubcnl, Rwdd4, Rxfp3, Ryr1, S100a7l2, Samd4a, Sapcd2, Sars2, Scarb1, Scd2, Scfd2 (PMID 31605871)
- Scn4a, Scn9a, Sdad1, Sdf2, Sdk2, Sel1l3, Sema3f, Sema4a, Serpinb13, Sesn1, Setd4, Setmar, Sfrp1, Sfta2, Sfxn2, Sgpp2, Sgtb, Sh2d1b2, Sh3bp1, Sh3bp4, Shank2, Skap1, Mtrex, Sla2, Slamf7, Slbp, Slc14a1, Slc16a10, Slc1a5, Slc22a1, Slc22a3, Slc25a14, Slc25a29, Slc25a32, Slc25a37, Slc25a45, Slc2a4, Slc38a5, Slc39a8, Slc43a1, Slc44a3, Slc4a2, Slc5a1, Slc6a20a, Nherf1, Slco4c1, Slfn14, Slitrk6, Slx4, Smc3, Smg6, Smg9, Smox, Smpd2, Smyd5, Snca, Sncb, Snrpf, Snx15, Sorcs1, Sorcs3, Sowahc, Sox5, Sparcl1, Spata1, Spata2, Spata33, Specc1, Spr-ps1, Spta1, Sptb, Srd5a3, Srm, Srp14, Ssbp2, St3gal2, St8sia6, Stard6, Stat3, Stat6, Stbd1, Steap1, Stoml3, Ston1, Stx11, Stxbp2, Stxbp6, Sult1d1, Surf4, Susd3, Svop, Syn3, Tacstd2, Taf8l1, Tafa2, Tapbpl, Tas2r104, Tbkbp1, Tcf7l2, Tcof1, Tcp11l1, Tdpoz2l6, Tdrd1, Tekt3, Spmip10, Tfdp2, Tfip11, Tfrc, Tgfb2, Thap7, Thsd4, Thy1, Timm8a1, Tirap, Tjap1, Tlr13, Tmem116, Tlcd5, Tmem163, Tmem164, Tmem218, Tmem231, Tmem237, Tmem270, Tmie, Tmprss2, Tmtc1, Tnfrsf14, Tnk2, Tnrc6c, Tomm20l, Tpr, Trabd2b, Traf7, Trak2, Trappc2, Treml2, Trim10, Trim2, Trim58, Trim59, Trim80, Trip10, Trmt61a, Tsc22d1, Tspo2, Tubgcp3, Txlna, Ubac1, Ube2o (PMID 31605871)
- Ubtd1, Ubxn6, Uchl5, Uck2, Ugp2, Ugt2a3, Uhmk1, Bltp3a, Unc5b, Urb2, Urod, Uros, Usp15, Usp25, Usp7, Vars1, Vipr2, Vnn3, Vom1r17, Vom1r24, Vom1r4, Vom1r60, Vom1r97, Vom2r73, Vps13d, Ints14, Wap, Wdr43, Wnt8a, Xpo7, Xxylt1, Ybx3, Yipf6, Ypel4, Ypel5, Zbtb40, Zbtb9, Zc3h13, Zcchc13, Zdhhc13, Zdhhc19, Zdhhc2, Zdhhc8, Zfand3, Zfp112, Zfp146, Zfp292, Zfp426, Zfp51, Zfp568, Zfp575, Zfp62, Zfp668, Zfp799, Zfyve28, Zim1, Zkscan5, Zmynd10, Znf768 (PMID 31605871)

Diisononyl 1,2-cyclohexanedicarboxylic acid results in increased expression of mRNA:
- Ackr4, Acp1l1, Acr, Actbl2, Adam4, Adamts5, Adora2a, Afap1, Afap1l2, Agbl2, Agfg1, Agpat4, Agtr1b, Agxt, Akap3, Alox15, Anapc15, Angpt1, Ankrd13a, Anxa10, Ap4e1, Apeh, Arfgef3, Arhgap10, Arhgap15, Arid3a, Arsi, Asap1, Asl, Asphd1, Asrgl1, Atp8b4, Aunip, Azin2, Bbof1, Bcat2, Bckdk, Bfsp2, Blk, Brd7, Bri3bp, Btnl7, Btrc, C1h11orf24, C3h9orf50, Prmt2ip, C8h15orf61, Cacna1c, Camk4, Camkk1, Capn10, Ca13, Caskin1, Cbx2, Ccdc141, Ccdc144b, Ccdc196, Ccdc22, Ccdc34, Ccdc89, Cckar, Ccl17, Ccnb1ip1, Ccnb2, Ccnb3, Ccnyl1, Ccr1, Ccr10, Cd37, Cd40lg, Cd55, Cd79a, Cd79b, Cd84, Cd86, Cdc20, Cdc7, Cdca5, Cdk6, Cdkn2c, Ceacam15, Cebpz, Cenpc, Cenpt, Cep89, Cercam, Cfl2, Chat, Chd1l, Chrm5, Cip2a, Cit, Cln8, Clnk, Cnn3, Colq, Coro2a, Cox6b2, Cplx1, Cr2, Crybb1, Csf1r, Csn1s2b, Csrnp3, Ctps1, Ctsq, Cyld, Cyp11b3, Cyp2a1, Cyp2a2, Cyp2e1, Daxx, Dck, Ddx21, Ddx39a, Dedd2, Defal1, Dlgap5, Dmc1, Dmd, Dnajc8, Dnase2b, Dock10, Dop1b, Dpep2, Dpep3, Dppa4, Dsg3, Dtwd2, Dusp14l1, Dusp15, Dusp7, E2f2, Efcab5, Efemp2, Ehbp1l1, Eif1a, Eif2s3, Eif3a, Eif6, Emb, Adgre4, Emx1, Enkd1, Enkur, Entpd1, Entpd3, Epdr1, Epha7, Epha8 (PMID 31605871)
- Eps15, Eras, Eri1, Eri2, Erich6, Ermard, Espl1, Espn, Eva1b, Ewsr1, Exoc3l4, Exosc1, Ezh1, Fabp4, Fabp9, Pheta2, Fam110a, Fam110d, Fam124a, Fam135b, Fam174a, Fam181b, Fam25a, Tent5c, Fam78a, Fam98c, Fancl, Far1, Fbxo41, Fignl1, Fndc8, Fra10ac1, Frg2, Frrs1l, Fscn3, Ftsj3, G0s2, Gapdh-ps1, Garin5b, Gba2, Gfi1, Ggnbp1, Ggt5, Ghrl, Gins2, Gkn3, Glod5, Glp2r, Gls, Glt8d1, Gltp, Gnal, Gng11, Gnl3, Gnpda1, Got1, Gpank1, Gpat2, Gpr101, Gpr158, Gramd1b, Grm3, Gstcd, Gtpbp2, Gyg1, Hamp, Harbi1, Hbq1, Hcst, Heatr1, Hepacam, Heph, Hmgb1, Hmgb4l6, Hmgb4l7, Hmgn1, Hmgn5b, Hmgxb4, Hmmr, Hoxa1, Hs3st6, Hs6st2, Hsd11b1, Htr1d, Htr2a, Hyal6, Idi1, Ifnb1, Ifrd2, Igdcc4, Il10, Il1rl2, Il2rg, Inhca, Inpp5d, Irak1bp1, Itga4, Itgb3bp, Jmjd6, Kalrn, Kbtbd6, Kbtbd7, Kcnip3, Kcnk15, Kcnt1, Kctd10, Kctd4, Kdm6b, Klf11, Klf14, Klk1, Klk1c10, Klra2, Klrb1, Kng1, Krt10, Krt36, Krt71, Krtap4-6, Krtcap3, L3mbtl4, Laptm4b, Lbx2, Lcn2, Lgals3bp, Lgals5, Lin7c, Lipe, Lrch1, Lrcol1, Lrguk, Irag2, Lrrc14, Lrrcc1, Lrrn1, Lyl1, Mad1l1, Maff, Map7d3, Mapk13, Mars2, Mcf2, Mcm3, Mdh1b, Med12l, Mettl1, Mex3a, Mfhas1, Mfsd12, Minpp1-ps1 (PMID 31605871)
- Mir3583, Mln, Mmrn1, Mpp2, Mpp4, Mrgprb2, Mrnip, Ms4a13, Ms4a14, Ms4a2, Msln, Mt1a, Mt2-ps1, Mt2, Mterf2, Mtnr1b, Mvk, Myb, Mybpc1, Mycl, Myef2, Myl6b, Myo1h, Myocd, Myof, Myom1, Naip5, Ncmap, Ndrg1, Ndrg4, Nhlrc1, Nin, Ninl, Nkg7, Nlrp6, Noct, Nolc1, Nop58, Notch4, Np4, Nphp4, Nrk, Nrm, Nsl1, Nsmf, Nt5dc3, Nucks1, Nudt2, Nup153, Nup210l, Nup43, Nup50, Nup54, Nyx, Oas1e, Oaz3, Obox1, Obox2, Olr726, Or14c39b, Or1e1e, Or1j13c, Or1j14, Or2ag1, Or2d36b, Or2y1d, Or4a77c, Or4c116, Or4c35, Or4c52, Or4d11, Or4f56, Or4p8, Or51e1, Or51f1g, Or52e2, Or52n2, Or5aq1d, Or5p69, Or5t7, Or6c206, Or6c38, Or7g12, Or7g17, Or8c15b, Or8c9, Or8d6, Or8g34b, Or8h6, Or8w1, Osm, Otoa, Ovol3, P2ry10, P2ry4, Pabpn1, Tent4a, Pcyox1l, Pdcl3, Pde4a, Penk, Per3, Pfpl, Pglyrp3, Phip, Phlda1, Pidd1, Pilra, Pitpnm1, Pkia, Pla1a, Pla2g12a, Plaat3, Plagl2, Plekho2, Pllp, Plpp1, Poc1a, Pole2, Polr1g, Polr3e, Potef-ps1, Poteml1, Ppl, Ppm1a, Ppm1m, Ppp1r10, Pprc1, Pramef20, Pramef27, Prap1, Prdm2, Prickle3, Prim1, Prkd1, Prl3d1, Prl3d4, Prl7a4, Prm2, Prmt5, Prps1, Prss2, Prtn3, Psca, Psgb1, Psip1, Psma8, Psmg3, Ptp4a2l1, Ptpn1 (PMID 31605871)
- Pum3, Pycard, Rab19, Rab30, Rab32, Rab3a, Rabepk, Rabgap1, Racgap1, Rad51b, Rad54l, Rag1, Rai1, Ranbp2, Rasd1, Rasd2, Rcc1, Rcor2, Rec114, Reck, Rexo1, Rexo5, Rfx4, Rfx8, RGD1564480, Rhbdl1, Rhbdl3, Rhoal1, Rhoxf11, Ribc1, Riox1, Rpa1, Rpgr, Rpl17-ps17, Rpl23al4, Rpl30l1, Rpl6-ps1, Rpl8l1, Rps11-ps1, Rps12l4, Rps12l5, Rps18l2, Rps20l2, Rps9l1, Rrm1, Rrm2, Rrp1b, Rrp9, Rtn4, Runx1, Runx3, S100a4, Ct45a9, Scel, Schip1, Scn11a, Sema4c, Serpinb3a, Serpinb6el1, Serpine1, Setdb2, Sfi1, Sfswap, Sh3bp2, Sidt1, Siglece, Sirpb2, Siva1, Six6os1, Ska3, Slamf6, Slamf8, Slc10a4, Slc17a6, Slc1a4, Slc22a4, Slc24a1, Slc25a21, Slc25a35, Slc2a13, Slc35a3, Slc35a4, Slc35c2, Slc4a1, Slc4a4, Slc4a5, Slc5a10, Slc6a11, Slc7a6, Slitrk4, Smad7, Smarca4, Smarca5, Smchd1, Smco2, Smgc, Smokwl2, Smpd4, Smpx, Smyd4, Sncaip, Snip1, Snph, Snx10, Mtcl2, Sox2, Sp7, Spa17, Spata2L, Spesp1, Sphkap, Spink14, Spint1, Spmip6, Spopfm2l2, Sqle, Srsf12, Ssbp4, Ssc4d, St3gal5, Stard3nl, Stil, Stk17b, Stk35, Styk1, Styxl2, Sult2a6, Suv39h1, Svs3a, Svs4, Swi5, Syde1, Taf5, Tango2, Tas2r105, Tasl, Tceal3, Dynlt2, Terb1, Tet1, Tex46, Tex55, Tfap4, Tgfb1i1, Tgfb3, Tgm4, Thumpd3, Timeless, Tlcd3b, Tlk1, Tlr1 (PMID 31605871)
- Tmem198, Pacc1, Tmem212, Tmem217, Tmem25, Tmem258l1, Tmem26, Tmem266, Tmem74b, Tmem81, Tnfrsf21, Tnn, Tor1b, Tpx2, Trim15, Trim67, Trip13, TRY4, Tspan8, Tsx, Ttc21a, Ttll10, Tuba1b, Tuba1c, Tuba4a, Tubb4b, Tubb6, Tubd1, Tulp2, Txndc8, Uap1l2, Uba2, Ubald1, Ugt2b1, Ugt2b7, Uqcc4, Ushbp1, Usp1, Utp18, Vash2, Vav2, Vom1r27, Vom2r1, Vopp1, Vps13c, Vps45, Wars2, Wbp2nl, Wdr62, Wdr76, Wfdc18, Nsd2, Ccn5, Ypel1, Zbtb12, Zbtb14, Zbtb5, Zbtb7a, Zdhhc3, Zfc3h1, Zfp2, Zfp251, Zfp36l2, Zfp414, Zfp438, Zfp580, Zfp597, Zfp61, Zfp692, Zg16, Zmynd12, Zscan18, ZSCAN29 (PMID 31605871)
- Fcrl6, Fgf18, Hibch, Iqsec3, Krt77, Nid2, Nxnl1, Or52z1, Rasa4, Robo2, Scn3a, Sim2, Slc22a8, Syk, Tgm7, Thsd7b, Upk3bl1, Zfp286a (PMID 29945229)
- Acadm, Acox1, Adgre1, Ccl19, Ccl2, Cd68, Fasn, Nlrp3, Plin4, Scd (PMID 35861430)

Diisononyl 1,2-cyclohexanedicarboxylic acid results in decreased expression of mRNA:
- Abcd3, Abi2, Abol1, Acad11, Acadsb, Acot1, Acot2, Acot4, Acox1, Acp3, Acsf3, Actl10, Adam30, Adam34l, Adam8, Adck1, Adck5, Adgrf5, Adh6, Afap1l1, Agap1, Agl, Ahcyl2, Akap11, Akna, Akr1c2, Alkbh1, Aloxe3, Amotl2, Angptl4, Ankrd24, Ankrd42, Ankrd55, Ankrd66, Antxr2, Ap3d1, Apcdd1l, Aph1b, Apoa2, Apol7bl1, Aqp5, Ar, Arhgef2, Armcx3, Arrdc3, Asic5, Atg14, Atg5, Atp2b2, Dmac2l, Atp6v0d2, Atp9b, Atxn1, Atxn1l, Aven, B3galt6, B4galt7, Bbs9, Bckdhb, Bmp2, Bms1, Bpifa3, Bpnt1, C13h1orf53, C18h5orf46, C1d, C1qtnf3, C1qtnf5, C3h9orf78, C5h1orf159, C7, Cadps2, Cblc, Yju2b, Ccdc148, Ccdc18, Ccdc181, Ccng2, Ccser1, Cd1d1, Clec4m, Cd69, Cdkn2aip, Cebpe, Cel, Cers3, Cers6, Ces2g, Ces2j, Cfap410, Champ1, Chd1, Chn2, Chrne, Cidec, Clec4g, Cnksr3, Cnrip1, Cobl, Cox19, Cpne6, Cpsf6, Cpt2, Crabp2, Crxos1, Crym, Ctnna3, Ctnnd2, Cts8, Cx3cl1, Cxcl14, Cxxc4, Cyb5rl, Cyld, Cyp26b1, Cyp4b1, Cyp4f37, Cyp4f6, Dagla, Dcn, Ddit3, Ddo, Ddrgk1, Ddx25, Ddx27, Dennd1a, Depdc7, Deptor, Derl3, Dhfr, Dkk3, Dkkl1, Dmxl1, Dnajc27, Dock1, Dock5, Dpep1, Dppa2, Dpysl3, Dusp3, Eapp, Ears2, Ech1, Echs1, Eci1, Eea1, Ehhadh, Emc9, Enam, Endog (PMID 31605871)
- Eno3, Epha4, Eppk1, Eprs1, Erc2, Ercc2, Ereg, Ern2, Etl4, F8a1, Fahd2a, Fhip1a, Fam184a, Gask1a, Slx9, Fam227b, Fam43a, Fancc, Fbxl19, Fgf10, Fgr, Fmo5, Foxred2, Fra10ac1, Frk, Fsd2, Gabpb2, Gabrg3, Gad1, Galc, Galnt18, Ganc, Garem1, Gars1, Gas2l2, Castor2, Gbp6, Gchfr, Gdap2, Gde1, Gdf15, Gfm1, Gfra4, Gigyf1, Glb1l, Glra1, Gnb1l, Gp2, Gpnmb, Gpr156, Gpr21, Gpr50, Gpr65, Gpr88, Gpsm2, Greb1l, Gria4, Gsta2, Gtf2f2, Gtf3c3, Gucy2e, Gzmc, Hacl1, Hdac4, Hdgfl1, Heg1, Herc6, Hhex, Hip1r, Hnf4g, Hnmt, Hook1, Hook3, Hpca, Hs1bp3, Hs3st1, Hspa1l, Ift25, Htr1a, Icam1, Ice2, Ifi44, Ifi44l, Ifi47, Ifitm3, Ifna5, Il17d, Inca1, Insc, Drc9, Iqsec1, Irs2, Ism1, Crppa, Itgb7, Jag1, Jam2, Kcnv2, Kctd3, Poglut2, Kif13b, Kif1a, Kifbp, Kif21a, Kif21b, Kif6, Kitlg, Klf9, Klhl7, Klk12, Klk1c12, Kmt5b, Knop1, Krt90, Krtap24-1, Krtap3-1, L3hypdh, Lag3, Lancl1, Larp1b, Ldlr, Ldlrad3, Leng9, Lgals3bp, Lmbr1l, Lonp2, Ly49si2, Ly49si3, Ly6e, Ly6g6c, Ly9, Ly96, Lyg2, Magel2, Maml2, Mbp, Mcam, Mettl17, Mfap4, Micu3, Mid1, Mif, Mifl4, Mipep, Mir1199, Mir343, Mir3547, Misp3, Mlc1, Mmp1 (PMID 31605871)
- Mmp19, Mmrn2, Mpc1l, Mpp7, Mras, Mroh4, Mrps11, Mrto4, Ms4a18, Msrb1, Msrb3, Mst1, Mst1r, Mtap, Mterf4, Mtor, Cavin4, Mx2, Myh11, Myl10, Myo19, Mzt2, Naif1, Nat1, Ncam2, Nckap5, Nde1, Nectin2, Nedd1, Negr1, Nes, Net1, Nhlrc1, Nip7, Nip7-ps3, Nlrp4, Nmrk1, Nop14, Nphp1, Nppa, Nptx2, Ntf3, Nts, Nudt4, Nudt7, Nwd1, Oas1a, Oas1b, Oas1i, Oasl2, Obp1f, Olr1024, Olr1052, Olr990, Onecut1, Onecut2, Or10p22, Or10v9b, Or11i1, Or12d2, Or12e14, Or12e8, Or1e21, Or1f20e, Or1s2, Or2d36, Or2k2, Or2t47, Or2y1d, Or2y1g, Or4a69, Or4c35, Or4f53b, Or4g16, Or4k35, Or52s19, Or5a3, Or5aq7b, Or5b24, Or5c1, Or5d47, Or6c203c, Or6c203l1, Or6c214b, Or6c216, Or6y1, Or7e174, Or8b46c, Or8b51b, Or8b55, Or8b59, Or8g21, Or9g4, Oxct2a, P2rx6, Pabpn1l, Pafah1b2, Pbxip1, Pcdhga4, Pde6b, Pdia2, Pdk4, Pdxk, Peg12, Peli2, Pex11a, Pex11b, Pex12, Pex13, Pgap3, Pgf, Phc3, Phlpp1, Phyhipl, Pick1, Pigb, Pigy, Pip5k1a, Pkd1, Pla2g2e, Pla2g4b, Plch1, Pld1, Plekhb1, Plekhh1, Plekhm3, Plin2, Plpp7, Plppr5, Plscr4, Pnpla2, Pnpla7, Polr1c, Por, Ppcs, Ppip5k1, Ppm1h, Ppp1r21, Ppp1r26, Ppp2r5a, Ppp3r2, Prl, Prom2, Prpf38b, Prr19, Prss21, Psx1, Ptprg, Ptprh, Ptpro (PMID 31605871)
- Pus10, Pygl, Rab11fip3, Rabgap1l, Rad21l1, Rad54l2, Raet1d, Raet1e, Ralgapa2, Ralgdsl7, Rapgef4, Rarres2, Rasl11a, Rassf3, Rbfox3, Rbm31y, Rexo4, Rhobtb2, Rhobtb3, Ric8b, Rims1, Rims3, Rnf186, Rnf215, Ror1, Rpap3, Rpgrip1l, Rprd1a, Rprml, Rrn3, Mettl25b, Rsl1, Rsph3, Rspo2, RT1-CE15, Rt1-ec2, Rtl8a, Rxrb, Safb2, Samd7, Scamp1, Scara3, Scgb1c1, Sdc4, Senp18, Serpinb8, Serpinb9, Sertad1, Sfxn5, Sgip1, Sh3pxd2a, Shank3, Skint4, Slain1, Slc12a7, Slc13a2, Slc22a22, Slc22a5, Slc25a30, Slc30a10, Slc35c2, Slc36a4, Slc38a6, Slc4a4, Slc4a7, Slco3a1, Smad9, Smg8, Smim12, Smim22, Smoc2, Sned1, Socs2, Spag1, Spag7, Spata3, Spata45, Spin2bl1, Spink14, Spopfm2l1, Spopfm2l2, Srsf19, Ssbp1, St7l, Stac2, Stag3, Stard4, Stc2, Stxbp5l, Susd6, Syne2, Syne4, Syngap1, Syt7, Syt8, Sytl3, Taar7g, Taf11l1, Taf1c, Taok2, Tas1r2, Tas2r109, Tas2r117, Tbc1d22a, Tbc1d32, Tbck, Tbrg4, Tbx19, Tcn2, Tcrb, Tdh, Tdpoz1-ps5, Tgm6, Themis2, Thg1l, Thoc6, Thumpd2, Tigar, Tm4sf19, Tmc4, NEWGENE_1311937, Tmem150c, Ldaf1, Tmem186, Tmem203, Tmem89, Tmem97, Tnfrsf11a, Tollip, Tradd, Trim13, Trim34, Trim6, Trmt1, Try5, Tspan17, Tspan4, Tspy26, Ttc21b, Ttc3, Ttc39c, Tubb4a, Tubgcp6, Tulp3, Txnip, Tyw1, Uba7, Ubap1l, Ubfd1, Uchl3 (PMID 31605871)
- Unc5d, Upp1, Uqcc1, Usf1, Ush1g, Usp5, Veph1, Vill, Vom1r102, Vom1r31, Vom1r86, Vom1r92, Vom1r95, Vom2r42, Vom2r66, Vstm2a, Wdr46, Wfikkn2, Xcr1, Xdh, Xlr4a, Xpc, Xpnpep3, Xrcc4, Yipf2, Zbtb7c, Zc3h4, Zcwpw1, Zdhhc3, Zfp101, Zfp133, Zfp263, Zfp27, ZFP354B, Zfp362, Zfp474, Zfp57, Zfp579, Zfp606, Zfp74, Zfp746, Zfp787, Zfp788, Zfp958, Zfp772, Zfyve19, Zmynd11, Znf568l-ps1, Znf846, Znrf1, Zp3, Zswim1, Zswim5 (PMID 31605871)
- Dcp2, Hpgds, Hs3st3a1, Ly6g6f, Mfsd6, Pou4f3, Pvr, Stk32b, VN1R1, Vps37d (PMID 29945229)
- Cebpa, Dgat1, Olr1, Ppara, Ppard, Pparg, Ptger3 (PMID 35861430)

Diisononyl 1,2-cyclohexanedicarboxylic acid affects the expression of protein:
- Ppara (PMID 31605871)

Diisononyl 1,2-cyclohexanedicarboxylic acid results in decreased expression of protein:
- Sod1 (PMID 31605871)

Effects on cell and tissue processes:
- [diisononyl 1,2-cyclohexanedicarboxylic acid affects cell morphogenesis] which results in increased negative regulation of cell size, in Mammary Glands, Animal, Adipose Tissue, Adipocytes (PMID 35861430)
- [diisononyl 1,2-cyclohexanedicarboxylic acid affects fatty acid metabolic process] which results in decreased abundance of Fatty Acids, Nonesterified, in Mammary Glands, Animal (PMID 35861430)
- diisononyl 1,2-cyclohexanedicarboxylic acid results in increased positive regulation of lipid catabolic process, in Liver (PMID 31605871)
- [diisononyl 1,2-cyclohexanedicarboxylic acid affects triglyceride metabolic process] which results in decreased abundance of Triglycerides, in Mammary Glands, Animal (PMID 35861430)
